Pseudomonas aeruginosa PA14 (BioModels MODEL2205090001): Terpenoid backbone biosynthesis
Organism: Pseudomonas aeruginosa UCBPP-PA14
10 reactions and 15 genes.
The model assigns no subsystems; reactions are grouped by the KEGG pathway of their KEGG reaction, so a group may be only a fragment of its pathway.

1. Acetyl-CoA C-acetyltransferase, EC 2.3.1.9, 2.3.1.16
   2 Acetyl-CoA <-> Acetoacetyl-CoA + CoA  (cytosol)
   Genes: PA14_63250 or PA14_19430 or PA14_38630 or PA14_26010 or PA14_42090 or PA14_17880 or PA14_31530

2. 1-deoxy-D-xylulose 5-phosphate synthase, EC 2.2.1.7
   Glyceraldehyde 3-phosphate + H+ + Pyruvate -> CO2 + 1-deoxy-D-xylulose 5-phosphate  (cytosol)
   Genes: PA14_11550

3. 1-deoxy-D-xylulose reductoisomerase, EC 1.1.1.267
   1-deoxy-D-xylulose 5-phosphate + H+ + NADPH -> 2-C-methyl-D-erythritol 4-phosphate + NADP+  (cytosol)
   Genes: PA14_17130

4. 2-C-methyl-D-erythritol 4-phosphate cytidylyltransferase, EC 2.7.7.60
   2-C-methyl-D-erythritol 4-phosphate + CTP + H+ -> 4-(cytidine 5'-diphospho)-2-C-methyl-D-erythritol + Diphosphate  (cytosol)
   Genes: PA14_17340

5. 4-(cytidine 5'-diphospho)-2-C-methyl-D-erythritol kinase, EC 2.7.1.148
   4-(cytidine 5'-diphospho)-2-C-methyl-D-erythritol + ATP -> 2-phospho-4-(cytidine 5'-diphospho)-2-C-methyl-D-erythritol + ADP + H+  (cytosol)
   Genes: PA14_61750

6. 2-C-methyl-D-erythritol 2,4-cyclodiphosphate synthase, EC 4.6.1.12
   2-phospho-4-(cytidine 5'-diphospho)-2-C-methyl-D-erythritol -> 2-C-methyl-D-erythritol 2,4-cyclodiphosphate + CMP  (cytosol)
   Genes: PA14_17420

7. Isopentenyl-diphosphate D-isomerase, EC 5.3.3.2
   Isopentenyl diphosphate <-> Dimethylallyl diphosphate  (cytosol)
   Genes: PA14_64010

8. Dimethylallyltranstransferase, EC 2.5.1.1, 2.5.1.10, 2.5.1.29
   Dimethylallyl diphosphate + Isopentenyl diphosphate -> Geranyl diphosphate + Diphosphate  (cytosol)
   Genes: PA14_11560

9. Geranyltranstransferase, EC 2.5.1.10, 2.5.1.1, 2.5.1.29
   Geranyl diphosphate + Isopentenyl diphosphate -> Farnesyl diphosphate + Diphosphate  (cytosol)
   Genes: PA14_11560

10. Octaprenyl pyrophosphate synthase, EC 2.5.1.90
   Farnesyl diphosphate + 5 Isopentenyl diphosphate -> All-trans-Octaprenyl diphosphate + 5 Diphosphate  (cytosol)
   Genes: PA14_60470